Protein: SLFN12 (schlafen family member 12)
Species: Homo sapiens
Database: PhosphoSitePlus regulatory sites
Protein type: Unknown function
UniProt: Q8IYM2

Modified sites with a known effect (2):
- S368 phosphorylation: TSLPAPHsWPLLEWQ | function: enzymatic activity, inhibited | process: RNA stability, induced | PMID 35104454
- S573 phosphorylation: NDKKMFKsCRRLT__ | function: enzymatic activity, inhibited | process: RNA stability, induced | PMID 35104454
